Pathway figure: NHS Lothian COVID-adapted Colorectal Triage Pathway
Paper: Risk mitigation for suspected colorectal cancer diagnostic pathway during COVID-19 pandemic. Y Maeda, et al. Br J Surg. 2020 Sep;107(10):e361-e362. PMC7404413, F1
